Pentose phosphate pathway in Lactococcus cremoris subsp. cremoris NZ9000
Subsystem of Koduru2022 - Lactococcus lactis subsp. cremoris NZ9000 (BioModels MODEL2210190009), a genome-scale metabolic model of Lactococcus cremoris subsp. cremoris NZ9000. It holds 8 reactions and 8 genes.

- ATP + Deoxyribose → 2 Deoxy D ribose 5 phosphate + ADP + H in the cytoplasm. Deoxyribokinase (EC 2.7.1.15), encoded by COBRAProtein202 [LLNZ_RS04065].
- ATP + D-Gluconate → 6 Phospho D gluconate + ADP + H in the cytoplasm. gluconokinase (EC 2.7.1.12), encoded by COBRAProtein292 [LLNZ_RS12385].
- 6 Phospho D gluconate + NAD+ → CO2 + Nicotinamide adenine dinucleotide reduced + D-Ribulose 5-phosphate in the cytoplasm. phosphogluconate dehydrogenase, encoded by COBRAProtein424 [LLNZ_RS03055].
- alpha D Ribose 5 phosphate ⇌ D-Ribulose 5-phosphate in the cytoplasm. ribose 5 phosphate isomerase (EC 5.3.1.6), encoded by COBRAProtein513 [LLNZ_RS12600] or COBRAProtein512 [LLNZ_RS04895].
- ATP + D-Ribose → ADP + H + alpha D Ribose 5 phosphate in the cytoplasm. ribokinase (EC 2.7.1.15), encoded by COBRAProtein202 [LLNZ_RS04065].
- ATP + alpha D Ribose 5 phosphate ⇌ AMP + H + 5 Phospho alpha D ribose 1 diphosphate in the cytoplasm. phosphoribosylpyrophosphate synthetase (EC 2.7.6.1), encoded by COBRAProtein479 [LLNZ_RS08740] or COBRAProtein480 [LLNZ_RS10205].
- alpha D Ribose 5 phosphate + D-Xylulose 5-phosphate ⇌ Glyceraldehyde 3 phosphate + Sedoheptulose 7 phosphate in the cytoplasm. transketolase (EC 2.2.1.1), encoded by COBRAProtein536 [LLNZ_RS04455].
- D Erythrose 4 phosphate + D-Xylulose 5-phosphate ⇌ D Fructose 6 phosphate + Glyceraldehyde 3 phosphate in the cytoplasm. transketolase (EC 2.2.1.1), encoded by COBRAProtein536 [LLNZ_RS04455].